Smallbone2013 - Yeast metabolic model with modular rate law (BioModels BIOMD0000000472): Lysine biosynthesis
Organism: Saccharomyces cerevisiae S288C
9 reactions.
The model assigns no subsystems; reactions are grouped by the KEGG pathway of their KEGG reaction, so a group may be only a fragment of its pathway.

1. 2-aminoadipate transaminase (r_0018)
   2-oxoadipic acid + L-glutamate <-> 2-oxoglutarate + L-2-aminoadipate  (cell)
   KEGG R01939

2. homocitrate synthase (r_0543)
   2-oxoglutarate + acetyl-CoA <-> CoA + homocitrate  (cell)
   KEGG R00271

3. 2-methylcitrate dehydratase (r_0027)
   homocitrate <-> but-1-ene-1,2,4-tricarboxylic acid  (cell)
   KEGG R03444

4. homoacontinate hydratase (r_0542)
   but-1-ene-1,2,4-tricarboxylic acid <-> homoisocitrate  (cell)
   KEGG R04371

5. saccharopine dehydrogenase (NAD, L-lysine forming) (r_0988)
   L-saccharopine + NAD <-> 2-oxoglutarate + L-lysine + NADH  (cell)
   KEGG R00715

6. aspartate kinase (r_0215)
   ATP + L-aspartate <-> 4-phospho-L-aspartate + ADP  (cell)
   KEGG R00480

7. aspartate-semialdehyde dehydrogenase (r_0219)
   4-phospho-L-aspartate + NADPH <-> L-aspartate 4-semialdehyde + NADP(+) + phosphate  (cell)
   KEGG R02291

8. homoserine dehydrogenase (NADP) (r_0547)
   L-aspartate 4-semialdehyde + NADPH <-> L-homoserine + NADP(+)  (cell)
   KEGG R01775

9. saccharopine dehydrogenase (NADP, L-glutamate forming) (r_0989)
   L-allysine + L-glutamate + NADPH <-> L-saccharopine + NADP(+)  (cell)
   KEGG R02315